microRNA: hsa-miR-1276
Species: Homo sapiens
Database: miRTarBase
Content: experimentally tested microRNA to target interactions; genes are those of the organism named

Weak evidence from CLASH, PMID 23622248 (2):
- GFOD1 (Gfo/Idh/MocA-like oxidoreductase domain containing 1)
- UTP20 (UTP20 small subunit processome component)

Weak evidence from HITS-CLIP, PMID 19536157 (3):
GRIN2A, HLX, PPP1R2

Weak evidence from HITS-CLIP, PMID 23313552 (3):
ENTREP3 SARAF GPR137C

Weak evidence from HITS-CLIP, PMID 23706177 (2):
- RS1 (retinoschisin 1)
- TRMO (tRNA methyltransferase O)

Weak evidence from HITS-CLIP, PMID 23824327 (16):
CHRDL1, CFAP97D1, PTPRT, AVPR1A, VCPIP1, PANK1, LAMP2, FAM53B, TBL1X, SSR3, PARL, ACAP2, GUCA1B, SLC16A4, SF3A1, CDKAL1

Weak evidence from HITS-CLIP, PMID 27418678 (2):
- ERBB3 (erb-b2 receptor tyrosine kinase 3)
- NFIC (nuclear factor I C)

Weak evidence from PAR-CLIP, PMID 20371350 (11):
- ACVR2A (activin A receptor type 2A)
- EFHD2 (EF-hand domain family member D2)
- FGF2 (fibroblast growth factor 2)
- H1-6 (H1.6 linker histone, cluster member)
- ISCA1 (iron-sulfur cluster assembly 1)
- PGGT1B (protein geranylgeranyltransferase type I subunit beta)
- PRRG4 (proline rich and Gla domain 4)
- PSME3 (proteasome activator subunit 3)
- SIVA1 (SIVA1 apoptosis inducing factor)
- SLC67A2 (solute carrier family 67 member 2)
- SON (SON DNA and RNA binding protein)

Weak evidence from PAR-CLIP, PMID 21572407 (17):
- INTS2 (integrator complex subunit 2)
- TPM3 (tropomyosin 3)
- APP (amyloid beta precursor protein)
- HOXA13 (homeobox A13)
- ZNF611 (zinc finger protein 611)
- PHLPP2 (PH domain and leucine rich repeat protein phosphatase 2)
- FRS2 (fibroblast growth factor receptor substrate 2)
- ATP13A3 (ATPase 13A3)
- YWHAQ (tyrosine 3-monooxygenase/tryptophan 5-monooxygenase activation protein theta)
- ZNF136 (zinc finger protein 136)
- VANGL2 (VANGL planar cell polarity protein 2)
- PDZRN4 (PDZ domain containing ring finger 4)
- STARD3NL (STARD3 N-terminal like)
- H2BC21 (H2B clustered histone 21)
- NKIRAS2 (NFKB inhibitor interacting Ras like 2)
- YWHAH (tyrosine 3-monooxygenase/tryptophan 5-monooxygenase activation protein eta)
- DDX5 (DEAD-box helicase 5)

Weak evidence from PAR-CLIP, PMID 22012620 (14):
- MRPL17 (mitochondrial ribosomal protein L17)
- NOL11 (nucleolar protein 11)
- PNN (pinin, desmosome associated protein)
- USP44 (ubiquitin specific peptidase 44)
- SNX3 (sorting nexin 3)
- TRIM71 (tripartite motif containing 71)
- PNISR (PNN interacting serine and arginine rich protein)
- CENPA (centromere protein A)
- TIPARP (TCDD inducible poly(ADP-ribose) polymerase)
- GPBP1 (GC-rich promoter binding protein 1)
- CRIM1 (cysteine rich transmembrane BMP regulator 1)
- AAK1 (AP2 associated kinase 1)
- PPP1R15B (protein phosphatase 1 regulatory subunit 15B)
- ATP6V1B2 (ATPase H+ transporting V1 subunit B2)

Weak evidence from PAR-CLIP, PMID 22100165 (11):
TUBD1, DPP6, LNPK, TAB2, VAPA, PRR3, CEBPG, EXOSC2, SESTD1, POU2F1, PRDM15

Weak evidence from PAR-CLIP, PMID 23446348 (42):
IRF2, H2AC20, H2BC3, H1-2, TARDBP, PRKD3, H2BC13, H2AC18, AKAP6, H2AC7, H2AC11, H2AC1, H3-4, CDCA4, H3C1, H2AC8, H2BC9, H3C12, ASGR2, H3C7, H3C4, GTF2A1, H2BC7, H2AC12, H1-4,
H2BC17, H2AC14, H3C2, H1-5, H2BC1, H2BC8, CALM1, H3C3, SF3B3, DDX55, H2BC6, H2AC19, H3C13, H2BC26, H2AC13, H3C10, H2AC21

Weak evidence from PAR-CLIP, PMID 23592263 (18):
- ARL6IP1 (ARL6 interacting reticulophagy regulator 1)
- ATXN1L (ataxin 1 like)
- BUB3 (BUB3 mitotic checkpoint protein)
- GATAD2A (GATA zinc finger domain containing 2A)
- H3C14 (H3 clustered histone 14)
- H3C15 (H3 clustered histone 15)
- IPMK (inositol polyphosphate multikinase)
- MAT2A (methionine adenosyltransferase 2A)
- MORF4L2 (mortality factor 4 like 2)
- PHKG2 (phosphorylase kinase catalytic subunit gamma 2)
- PLAGL2 (PLAG1 like zinc finger 2)
- PSMD3 (proteasome 26S subunit, non-ATPase 3)
- TGFBR2 (transforming growth factor beta receptor 2)
- TMEM64 (transmembrane protein 64)
- WAC (WW domain containing adaptor with coiled-coil)
- WIPF2 (WAS/WASL interacting protein family member 2)
- YWHAZ (tyrosine 3-monooxygenase/tryptophan 5-monooxygenase activation protein zeta)
- ZNF394 (zinc finger protein 394)

Weak evidence from PAR-CLIP, PMID 24398324 (2):
HNRNPC, HSPA1B

Weak evidence from PAR-CLIP, PMID 26701625 (14):
- ATG2A (autophagy related 2A)
- BCL2L12 (BCL2 like 12)
- BLCAP (BLCAP apoptosis inducing factor)
- CALM3 (calmodulin 3)
- CCND1 (cyclin D1)
- NEDD8 (NEDD8 ubiquitin like modifier)
- PISD (phosphatidylserine decarboxylase)
- PLEKHM1 (pleckstrin homology and RUN domain containing M1)
- POLE3 (DNA polymerase epsilon 3, accessory subunit)
- RAC1 (Rac family small GTPase 1)
- RNF187 (ring finger protein 187)
- SLCO5A1 (solute carrier organic anion transporter family member 5A1)
- STK4 (serine/threonine kinase 4)
- TRIR (telomerase RNA component interacting RNase)

Weak evidence from PAR-CLIP, PMID 27292025 (3):
EXTL3 SKA3 WASF2
